# CadR-PbrR regulon

Organism: Rhodoferax ferrireducens DSM 15236
Source: RegPrecise 3
Regulator type: Transcription factor
Regulation mode: activator
Size: 1 genes in 1 operons
Method: comparative genomics reconstruction; positions are relative to the first gene's start codon

Regulated operons:
- cadA. Site: ACTCTATACCTACTATAGGGT at -54 (score 5.7). Genes: cadA (Rfer_0854): Lead, cadmium, zinc and mercury transporting ATPase (EC 3.6.3.3).

Biological process: Lead resistance; Cadmium resistance
Effector: Lead ion, (Pb2+); Cadmium, ion (Cd2+)
Regulator family: MerR
Regulator locus tag: Rfer_0853
Regulog: CadR-PbrR - Comamonadaceae
